Riboflavin biosynthesis in Desulfitobacterium hafniense (strain Y51)

Class: Cofactor biosynthesis

Sub-pathway: riboflavin from 2-hydroxy-3-oxobutyl phosphate and 5-amino-6-(D-ribitylamino)uracil
Step 1 of 2: 6,7-dimethyl-8-ribityllumazine synthase, gene ribH (DSY1665), UniProt Q24WY8, EC 2.5.1.78
  (2S)-2-hydroxy-3-oxobutyl phosphate + 5-amino-6-(D-ribitylamino)uracil = 6,7-dimethyl-8-(1-D-ribityl)lumazine + phosphate + 2 H2O + H(+) [RHEA:26152]
  Function: Catalyzes the formation of 6,7-dimethyl-8-ribityllumazine by condensation of 5-amino-6-(D-ribitylamino)uracil with 3,4-dihydroxy-2-butanone 4-phosphate. This is the penultimate step in the biosynthesis of riboflavin.
  Evidence for the pathway: by sequence model
